Metformin-Loaded Chitosan Hydrogels Suppress Bladder Tumor Growth in an Orthotopic Mouse Model via Intravesical Administration
Metformin-Loaded Chitosan Hydrogels Suppress Bladder Tumor Growth in an Orthotopic Mouse Model via Intravesical Administration. Xingjian Zhang, et al. Molecules. 2023 Sep;28(18):6720. PMC10534355, F7

Scheme of the MLCH delivery system and mechanism of action. (A) MLCH exerts a beneficial therapeutic effect in an orthotopic mouse model of bladder cancer via extending the metformin retention time. (B) MLCH activates AMPKα and down-regulates the mTOR signal pathway, thereby inhibiting P70s6k and 4Ebp1 phosphorylation to block the tumor cell growth.

Automatic matches of the figure's words to Homo sapiens gene names (unchecked): MICE, PRKAA1, PRKAA2, PRKAB1, PRKAB2, PRKAG1, PRKAG2, PRKAG3, MTOR, RPS6KB1, RPS6KB2, EIF4EBP1
